PSMD1: innate immunity interactions
Curated in InnateDB. Organism: Homo sapiens.

PTGS2 physically associates with PSMD1 (physical association). coimmunoprecipitation, epithelial cell, cervical cancer cell line, PMID 17429597